MtnBD Is a Multifunctional Fusion Enzyme in the Methionine Salvage Pathway of Tetrahymena thermophila
MtnBD Is a Multifunctional Fusion Enzyme in the Methionine Salvage Pathway of Tetrahymena thermophila . Toshihiro Nakano, et al. PLoS One. 2013;8(7):e67385. PMC3698126, F1

(A) MSP in B. subtilis and other organisms. Enzyme names are derived from Ashida et al. and Salim et al. . The MSP recycles organic sulfur from MTA, a by-product of polyamine synthesis, to methionine. MTA phosphorylase (MtnP) in mammals and yeasts catalyzes a one-step reaction to yield MTR-1-P from MTA. In almost all microorganisms, plants, and specific protozoa except for T. thermophila, this phosphorylase is replaced by two enzymes; MTA nucleosidase (MtnN) and MTR kinase (MtnK). (B) Diversity of MSP enzymes among various organisms. In B. subtilis, the MSP consists of eight enzymes because it has one enzyme for each reaction. While B. subtilis utilizes two separate enzymes (MtnW and MtnX) to catalyze the enolization and dephosphorylation steps, in most living organisms including proteobacteria, yeasts, plants, and animals, DK-MTP-1-P is converted into HK-MTPenyl-1-P by a bi-functional DK-MTP-1-P enolase/phosphatase (MtnC) belonging to the haloacid dehalogenase superfamily. In plants and T. thermophila, MtnB is fused with MtnC and MtnD, respectively.
